ath-miR157a-5p
Arabidopsis thaliana, miRTarBase

Repressed targets (1):
- SPL3, squamosa promoter binding protein-like 3: GFP reporter assay (Functional MTI), PMID 17217458
